Organism: Rattus norvegicus
Source: miRTarBase
Content: experimentally tested microRNA to target interactions; genes are those of the organism named

Repressed targets with strong evidence (1):
- Syk (spleen associated tyrosine kinase): Luciferase reporter assay, Microarray, qRT-PCR, Western blot (site ACAGUG); PMID 26026397

microRNA: rno-miR-542-3p
